A KEGG ortholog group

Functional classification:
* KEGG Orthology (KO) > Brite Hierarchies > Protein families: signaling and cellular processes > Cilium and associated proteins
* KEGG Orthology (KO) > Brite Hierarchies > Protein families: signaling and cellular processes > Domain-containing proteins not elsewhere classified
* Cilium and associated proteins > Motile cilia and associated proteins > Nexin-dynein regulatory complex
* Domain-containing proteins not elsewhere classified > Other domain-containing proteins > IQ domain-containing proteins

The ortholog described above: dynein regulatory complex subunit 11
KEGG ortholog K24837
Symbol: IQCA, DRC11

Genes in model organisms:
* Homo sapiens (human): DRC11
* Mus musculus (house mouse): Drc11
* Drosophila melanogaster (fruit fly): CG14183, CG16789
* Rattus norvegicus (rat): Drc11
* Danio rerio (zebrafish): drc11, zgc:153738

References:
* Bower R et al. The N-DRC forms a conserved biochemical complex that maintains outer doublet alignment and limits microtubule sliding in motile axonemes. Mol Biol Cell 24:1134-52 (2013) PMID:23427265
